Cefotaxime Action Pathway (SMP0125227, PW126769)

Organism: Streptococcus pneumoniae (strain ATCC BAA-255 / R6)
Category: Metabolite Pathway / Drug Action

Summary
Cefotaxime is a third-generation cephalosporin used to treat susceptible gram-negative and gram-positive bacterial infections. It is used to treat gonorrhea, meningitis, and severe infections including infections of the kidney (pyelonephritis) and urinary system. Also used before an operation to prevent infection after surgery. action The bactericidal activity of cefotaxime results from the inhibition of cell wall synthesis via affinity for penicillin-binding proteins (PBPs). Penicillin binding proteins are responsible for glycosyltransferase and transpeptidase reactions that lead to cross-linking of D-alanine and D-aspartic acid in bacterial cell walls. Inhibition of this protein leads to upregulation of autolytic enzymes and inhibition of cell wall synthesis. Cefotaxime is bactericidal and kills off the bacteria that it affects.

Genes in the diagram
pbp2a

Compounds and other labels in the diagram
Cefotaxime; D-Alanine; D-Aspartic acid; Penicillin; Peptide; Protein

References
PMID 32809488, PMID 29126136, PMID 33125081